Pathway: oxidative phosphorylation
Organism: Sus scrofa (Pig)

Class: Energy metabolism

Member: Cytochrome c oxidase subunit 4 isoform 1, mitochondrial, gene COX4I1, UniProt Q95283
  Location: Mitochondrion inner membrane; Single-pass membrane protein
  Function: Component of the cytochrome c oxidase, the last enzyme in the mitochondrial electron transport chain which drives oxidative phosphorylation. The respiratory chain contains 3 multisubunit complexes succinate dehydrogenase (complex II, CII), ubiquinol-cytochrome c oxidoreductase (cytochrome b-c1 complex, complex III, CIII) and cytochrome c oxidase (complex IV, CIV), that cooperate to transfer electrons derived from NADH and succinate to molecular oxygen, creating an electrochemical gradient over the inner membrane that drives transmembrane transport and the ATP synthase. Cytochrome c oxidase is the component of the respiratory chain that catalyzes the reduction of oxygen to water. Electrons originating from reduced cytochrome c in the intermembrane space (IMS) are transferred via the dinuclear copper A center (CU(A)) of subunit 2 and heme A of subunit 1 to the active site in subunit 1, a binuclear center (BNC) formed by heme A3 and copper B (CU(B)). The BNC reduces molecular oxygen to 2 water molecules using 4 electrons from cytochrome c in the IMS and 4 protons from the mitochondrial matrix.
  Evidence for the pathway: by similarity
Member: Cytochrome c oxidase subunit 5B, mitochondrial, gene COX5B, UniProt Q5S3G4
  Location: Mitochondrion inner membrane; Peripheral membrane protein; Matrix side
  Function: Component of the cytochrome c oxidase, the last enzyme in the mitochondrial electron transport chain which drives oxidative phosphorylation. The respiratory chain contains 3 multisubunit complexes succinate dehydrogenase (complex II, CII), ubiquinol-cytochrome c oxidoreductase (cytochrome b-c1 complex, complex III, CIII) and cytochrome c oxidase (complex IV, CIV), that cooperate to transfer electrons derived from NADH and succinate to molecular oxygen, creating an electrochemical gradient over the inner membrane that drives transmembrane transport and the ATP synthase. Cytochrome c oxidase is the component of the respiratory chain that catalyzes the reduction of oxygen to water. Electrons originating from reduced cytochrome c in the intermembrane space (IMS) are transferred via the dinuclear copper A center (CU(A)) of subunit 2 and heme A of subunit 1 to the active site in subunit 1, a binuclear center (BNC) formed by heme A3 and copper B (CU(B)). The BNC reduces molecular oxygen to 2 water molecules using 4 electrons from cytochrome c in the IMS and 4 protons from the mitochondrial matrix.
  Evidence for the pathway: by similarity
Member: Cytochrome c oxidase subunit 6C, gene COX6C, UniProt A1XQT2
  Location: Mitochondrion inner membrane; Single-pass membrane protein
  Function: Component of the cytochrome c oxidase, the last enzyme in the mitochondrial electron transport chain which drives oxidative phosphorylation. The respiratory chain contains 3 multisubunit complexes succinate dehydrogenase (complex II, CII), ubiquinol-cytochrome c oxidoreductase (cytochrome b-c1 complex, complex III, CIII) and cytochrome c oxidase (complex IV, CIV), that cooperate to transfer electrons derived from NADH and succinate to molecular oxygen, creating an electrochemical gradient over the inner membrane that drives transmembrane transport and the ATP synthase. Cytochrome c oxidase is the component of the respiratory chain that catalyzes the reduction of oxygen to water. Electrons originating from reduced cytochrome c in the intermembrane space (IMS) are transferred via the dinuclear copper A center (CU(A)) of subunit 2 and heme A of subunit 1 to the active site in subunit 1, a binuclear center (BNC) formed by heme A3 and copper B (CU(B)). The BNC reduces molecular oxygen to 2 water molecules using 4 electrons from cytochrome c in the IMS and 4 protons from the mitochondrial matrix.
  Evidence for the pathway: by similarity
Member: Cytochrome c oxidase subunit 7A1, mitochondrial, gene COX7A1, UniProt Q8SPJ9
  Location: Mitochondrion inner membrane; Single-pass membrane protein
  Function: Component of the mitochondrial respiratory complex IV (CIV, also named cytochrome c oxidase complex), the last enzyme in the mitochondrial electron transport chain which drives oxidative phosphorylation (By similarity). The CIV complex is the component of the respiratory chain that catalyzes the reduction of oxygen to water (By similarity). Acts as an assembly factor that specifically drives the homodimerization of CIV complexes, mediating the formation of mitochondrial respiratory supercomplexes (respirasomes) containing two CIV: supercomplxes with two molecules of CIV show improved activity (By similarity). Despite being highly expressed in brown adipose tissue, not required for thermogenesis (By similarity).
  Evidence for the pathway: by similarity
Member: Cytochrome c oxidase subunit 7C, mitochondrial, gene COX7C, UniProt Q1W0Y2
  Location: Mitochondrion inner membrane; Single-pass membrane protein
  Function: Component of the cytochrome c oxidase, the last enzyme in the mitochondrial electron transport chain which drives oxidative phosphorylation. The respiratory chain contains 3 multisubunit complexes succinate dehydrogenase (complex II, CII), ubiquinol-cytochrome c oxidoreductase (cytochrome b-c1 complex, complex III, CIII) and cytochrome c oxidase (complex IV, CIV), that cooperate to transfer electrons derived from NADH and succinate to molecular oxygen, creating an electrochemical gradient over the inner membrane that drives transmembrane transport and the ATP synthase. Cytochrome c oxidase is the component of the respiratory chain that catalyzes the reduction of oxygen to water. Electrons originating from reduced cytochrome c in the intermembrane space (IMS) are transferred via the dinuclear copper A center (CU(A)) of subunit 2 and heme A of subunit 1 to the active site in subunit 1, a binuclear center (BNC) formed by heme A3 and copper B (CU(B)). The BNC reduces molecular oxygen to 2 water molecules using 4 electrons from cytochrome c in the IMS and 4 protons from the mitochondrial matrix.
  Evidence for the pathway: by similarity
Member: Cytochrome c oxidase subunit 1, gene MT-CO1, UniProt O79876, EC 7.1.1.9
  4 Fe(II)-[cytochrome c] + O2 + 8 H(+)(in) => 4 Fe(III)-[cytochrome c] + 2 H2O + 4 H(+)(out) [RHEA:11436]
  Cofactors: heme, Cu cation
  Location: Mitochondrion inner membrane; Multi-pass membrane protein
  Evidence for the pathway: by similarity
